Category: Kinase;RGC
Organism: Homo sapiens
Source: Surfaceome, subclasses

Members (4):
1. GUCY2C, NPR1, NPR2, NPR3